MNXR168543: reaction in the MetaNetX namespace

Reaction: (9Z)-octadecenoate + sn-glycero-3-phospho-1D-myo-inositol + H(+) = 1-(9Z-octadecenoyl)-sn-glycero-3-phospho-(1D-myo-inositol) + H2O
Mass and charge balanced.
Compounds:
- (9Z)-octadecenoate (MNXM1364393; chebi:30823), C18H33O2, charge -1, SMILES CCCCCCCC/C=C\CCCCCCCC(=O)[O-]
- sn-glycero-3-phospho-1D-myo-inositol (MNXM1517; chebi:58444), C9H18O11P, charge -1, SMILES O=P([O-])(OC[C@H](O)CO)O[C@@H]1[C@H](O)[C@H](O)[C@@H](O)[C@H](O)[C@H]1O
- H(+) (MNXM1; mnx:PROTON), H, charge 1, SMILES [H+]
- 1-(9Z-octadecenoyl)-sn-glycero-3-phospho-(1D-myo-inositol) (MNXM680605; chebi:78762), C27H50O12P, charge -1, SMILES CCCCCCCC/C=C\CCCCCCCC(=O)OC[C@@H](O)COP(=O)([O-])O[C@@H]1[C@H](O)[C@H](O)[C@@H](O)[C@H](O)[C@H]1O
- H2O (WATER; mnx:WATER), H2O, charge 0, SMILES [H]O[H]

The same reaction in each source database:
- Rhea 44588: 1-(9Z-octadecenoyl)-sn-glycero-3-phospho-(1D-myo-inositol) + H2O = sn-glycero-3-phospho-1D-myo-inositol + (9Z)-octadecenoate + H(+)
